MetaCyc pathway: adeninyl adenosylcobamide biosynthesis from adenosylcobinamide-GDP

3 reactions in ModelSEED biochemistry, ordered through shared intermediates.

1. rxn42051 | unnamed reaction | Adenine + Nicotinate ribonucleotide <=> H+ + Niacin + 7-alpha-D-Ribosyladenine 5'-phosphate
2. rxn43261 | unnamed reaction | 7-alpha-D-Ribosyladenine 5'-phosphate + Adenosylcobinamide-GDP <=> H+ + GMP + Coalpha-[alpha-(adenin-9-yl)]-Cobeta-adenosylcobamide 5'-phosphate
3. rxn41787 | unnamed reaction | H2O + Coalpha-[alpha-(adenin-9-yl)]-Cobeta-adenosylcobamide 5'-phosphate <=> Phosphate + Coalpha-[alpha-(adenin-7-yl)]-Cobeta-adenosylcobamide | EC 3.1.3.73

Classes: Adenosylcobamide Biosynthesis; Cobamide de novo Biosynthesis; Cobamide Biosynthesis; Vitamin Biosynthesis; Cofactor, Prosthetic Group, Electron Carrier, and Vitamin Biosynthesis